Regulon: SahR regulon
Species: Mesorhizobium sp. BNC1
Database: RegPrecise 3
Biological process: Methionine metabolism
Effector: S-adenosylhomocysteine
Regulator family: ArsR
Regulator locus tag: Meso_2029
Regulog: SahR - Rhizobiales
Regulator type: Transcription factor
Regulation mode: repressor
Size: 4 genes in 3 operons
Method: comparative genomics reconstruction; positions are relative to the first gene's start codon

Regulated operons:
- ahcY. Site: GAATAAAGATTTCTTTATAT at -106 (score 6). Genes: ahcY (Meso_3576): Adenosylhomocysteinase (EC 3.3.1.1).
- metH. Site: ACATAAAGATATCTTTATGT at -53 (score 6.9). Genes: metH (Meso_0328): 5-methyltetrahydrofolate--homocysteine methyltransferase (EC 2.1.1.13).
- sahR-metF. Site: ATATAAACATATCTTTATAT at -36 (score 7). Genes: sahR (Meso_2029): Transcriptional regulator of methionine metabolism, ArsR family; metF (Meso_2028): 5,10-methylenetetrahydrofolate reductase (EC 1.5.1.20).
